MRPS31: innate immunity interactions
Curated in InnateDB. Organism: Homo sapiens.

MRPS31 physically associates with STAT3 (physical association). pull down, epithelial cell, embryonic kidney cell line, PMID 21988832